Pathway figure: Genomic Strategy to Elucidate Modules of Oncogenic Pathway Signaling Networks
Paper: A Genomic Strategy to Elucidate Modules of Oncogenic Pathway Signaling Networks. Jeffrey T. Chang, et al. Mol Cell. 2009 Apr 10;34(1):104-114. PMC2694616, F1
Text mining of the figure suggests these Homo sapiens genes: ATM, MTOR, MDM2, JUN

Caption: [Right] The schematic depicts an interconnected signaling network organized as collection of modules that define pathway structure. Perturbations of key genes result in changes to the transcriptional profile of the cell. Expression signatures developed from the pathway module analyses represent activity of units of this structure.[Left] To elucidate pathway modules, we decompose a pathway based on common patterns in the expression of the genes in the pathway. First, we identify a set of core pathway genes and a set of samples with microarray gene expression data evidencing a range of variation in activity in the pathway. We next apply the BFRM software to decompose the pathway into a series of signatures. As part of the modeling process, BFRM expands the pathway genes into a set that more comprehensively describes pathway structure, ultimately yielding a collection of estimated signatures. Finally, we link the signatures with known modules of the pathway. We reason that if a signature is significantly related to activity of a particular module of the pathway, then that signature is a representative of that pathway module.
